Organism: Helicobacter pylori J99
EC: 7.4.2.11
Specific function: Part of the ABC transporter complex MetNIQ involved in methionine import. Responsible for energy coupling to the transport system.
Domains: ABC_tran (PF00005), NIL (PF09383)

Pathways
ABC transporters (map02010)

Gene Ontology
Cellular component: plasma membrane
Molecular function: ATP binding; ABC-type D-methionine transporter activity

References
PMID 9923682

Protein: Methionine import ATP-binding protein MetN (gene METN, UniProt Q9ZJ34, HMDBP13328)